A drug

Properties
Formula: C22H26N2O4
Exact mass: 382.1893
Mol weight: 382.45

Efficacy
Antianxiety, Sedative-hypnotic

Pathways of the targets
Neuroactive ligand-receptor interaction (hsa04080)
GABAergic synapse (hsa04727)

Class
Neuropsychiatric agent
DG01567  GABA-A receptor agonist
DG01914  Anxiolytics, benzodiazepine derivatives

This drug is Tofisopam (JP18/INN).
KEGG drug D01254
Also called: Emandaxin (TN)

Classification
Anatomical Therapeutic Chemical (ATC) classification > N NERVOUS SYSTEM > N05 PSYCHOLEPTICS > N05B ANXIOLYTICS > N05BA Benzodiazepine derivatives > N05BA23 Tofisopam
Therapeutic category of drugs in Japan > 1  Agents affecting nervous system and sensory organs > 11  Agents affecting central nervous system > 112  Hypnotics and sedatives, anxiolytics > 1124  Benzodiazepins
Therapeutic category of drugs in Japan > 1  Agents affecting nervous system and sensory organs > 12  Agents affecting peripheral nervous system > 123  Autonomic nervous system agents > 1239  Others
Drug groups > Neuropsychiatric agent > DG01567  GABA-A receptor agonist
Drug groups > Neuropsychiatric agent > DG01914  Anxiolytics, benzodiazepine derivatives
Target-based classification of drugs > Ion channels > Ligand-gated ion channels > GABA (ionotropic) > GABR
Drugs listed in the Japanese Pharmacopoeia > Chemicals

Comment
Benzodiazepine derivative
Therapeutic category: 1124 1239
ATC code: N05BA23
Product: D01254<JP>

Cross-references
CAS: 22345-47-7
PubChem: 7848317
PDB-CCD: JPU[PDBj]
LigandBox: D01254
NIKKAJI: J11.504E
